# TPP - Mycobacteriaceae

Organism: Mycobacteriaceae
Source: RegPrecise 3
Regulator type: RNA regulatory element
Genomes: Mycobacterium tuberculosis H37Rv (5 genes); Mycobacterium sp. JLS (7 genes); Mycobacterium marinum M (5 genes); Mycobacterium avium 104 (5 genes); Mycobacterium smegmatis str. MC2 155 (8 genes); Mycobacterium leprae TN (5 genes); Mycobacterium flavescens PYR-GCK (8 genes); Mycobacterium vanbaalenii PYR-1 (5 genes); Mycobacterium abscessus ATCC 19977 (5 genes)

Regulated gene orthologs, most conserved first:
- thiO (Glycine oxidase ThiO (EC 1.4.3.19)): 9 of 9 genomes (Rv0415, Mjls_0535, MMAR_0718, MAV_4746, MSMEG_0791, ML0299, Mflv_0197, Mvan_0708, MAB_4218c)
- thiS (Sulfur carrier protein ThiS): 9 of 9 genomes (Rv0416, Mjls_0536, MMAR_0719, MAV_4745, MSMEG_0792, ML0298, Mflv_0196, Mvan_0709, MAB_4217c)
- thiG (Thiazole biosynthesis protein ThiG): 9 of 9 genomes (Rv0417, Mjls_0537, MMAR_0720, MAV_4744, MSMEG_0793, ML0297, Mflv_0195, Mvan_0710, MAB_4216c)
- thiD (Phosphomethylpyrimidine kinase (EC 2.7.4.7)): 9 of 9 genomes (Rv0422c, Mjls_0554, MMAR_0734, MAV_4732, MSMEG_0825, ML0295, Mflv_0181, Mvan_0724, MAB_4197)
- thiC (Thiamin biosynthesis protein ThiC): 8 of 9 genomes (Rv0423c, MMAR_0735, MAV_4731, MSMEG_0826, ML0294, Mflv_0754, Mvan_0725, MAB_4196)
- ykoE (Substrate-specific component YkoE of thiamin-regulated ECF transporter for HydroxyMethylPyrimidine): 3 of 9 genomes (Mjls_5653, MSMEG_6726, Mflv_0970)
- ykoD (ATPase component YkoD of energizing module of thiamin-regulated ECF transporter for HydroxyMethylPyrimidine): 3 of 9 genomes (Mjls_5652, MSMEG_6725, Mflv_0971)
- ykoC (Transmembrane component YkoC of energizing module of thiamin-regulated ECF transporter for HydroxyMethylPyrimidine): 3 of 9 genomes (Mjls_5651, MSMEG_6724, Mflv_0972)

Biological process: Thiamine biosynthesis
Effector: Thiamine pyrophosphate
Regulator family: RF00059
